Organism: Bos taurus
Type: enzyme
General function: Involved in nucleic acid binding

Associated metabolites:
trans-Aconitic acid; Zinc

Protein: ZNF582 protein (gene ZNF582, UniProt A6QLH7, BMDBP01793)